RHEA:71543: 5-hydroxymethyl-dUMP in DNA + ATP = 5-phosphomethyl-dUMP in DNA + ADP + H(+)

Participants:
- 5-hydroxymethyl-dUMP in DNA: GENERIC:18041; reactive part 5-hydroxymethyl-dUMP residue (CHEBI:190917)
- ATP [ATP(4−)]: CHEBI:30616; formula C10H12N5O13P3, charge -4; SMILES Nc1ncnc2c1ncn2[C@@H]1O[C@H](COP(=O)([O-])OP(=O)([O-])OP(=O)([O-])[O-])[C@@H](O)[C@H]1O
- 5-phosphomethyl-dUMP in DNA: GENERIC:18039; reactive part 5-phosphomethyl-dUMP residue (CHEBI:190918)
- ADP [ADP(3−)]: CHEBI:456216; formula C10H12N5O10P2, charge -3; SMILES Nc1ncnc2c1ncn2[C@@H]1O[C@H](COP(=O)([O-])OP(=O)([O-])[O-])[C@@H](O)[C@H]1O
- H(+) [hydron]: CHEBI:15378; formula H, charge 1; SMILES [H+]
Reaction SMILES (left to right): *O[C@H]1C[C@H](N2C=C(CO)C(=O)NC2=O)O[C@@H]1COP(*)(=O)[O-].NC1=NC=NC2=C1N=CN2[C@@H]1O[C@H](COP(=O)([O-])OP(=O)([O-])OP(=O)([O-])[O-])[C@@H](O)[C@H]1O>>*O[C@H]1C[C@H](N2C=C(COP(=O)([O-])[O-])C(=O)NC2=O)O[C@@H]1COP(*)(=O)[O-].NC1=NC=NC2=C1N=CN2[C@@H]1O[C@H](COP(=O)([O-])OP(=O)([O-])[O-])[C@@H](O)[C@H]1O.[H+]
Status: approved, chemically balanced.

Enzymes curated in Swiss-Prot (6 proteins, 5 organisms):
- Bacillus phage SP10 (Bacillus phage SP-10): 5-hmdU DNA kinase (F8WQ30; experimental; PMID:34522950)
- Delftia phage PhiW-14 (Deftia acidovorans bacteriophage phiW-14): 37, 5-hmdU DNA kinase (C9DG08; experimental; PMID:34522950)
- Pseudomonas phage M6: 5-hmdU DNA kinase (P0DTK5; experimental; PMID:34522950)
- Pseudomonas phage PaMx11: PaMx11_49, 5-hmdU DNA kinase (A0A0S0N9S9; experimental; PMID:34522950)
- Salmonella phage ViI: Vi01_061c, 5-hmdU DNA kinase 1 (E1XT70; experimental; PMID:34522950); Vi01_196, 5-hmdU DNA kinase 2 (E1XTK3; experimental; PMID:34522950)

Literature: PMID:6792371, PMID:34522950
